CellML model, repository ModelEngineering/ExplorerSB: Metabolic Engineering of Lactococcus lactis

Publication: PMID 11932446

This model runs in OpenCell and COR and the units are consistent throughout. The output is similar to the original model simulation, but differs for unknown reasons. The CellML model translation is based on the the original model code which is available online at the JWS website.
ABSTRACT: Everyone who has ever tried to radically change metabolic fluxes knows that it is often harder to determine which enzymes have to be modified than it is to actually implement these changes. In the more traditional genetic engineering approaches 'bottle-necks' are pinpointed using qualitative, intuitive approaches, but the alleviation of suspected 'rate-limiting' steps has not often been successful. Here the authors demonstrate that a model of pyruvate distribution in Lactococcus lactis based on enzyme kinetics in combination with metabolic control analysis clearly indicates the key control points in the flux to acetoin and diacetyl, important flavour compounds. The model presented here (available at http://jjj.biochem.sun.ac.za/wcfs.html) showed that the enzymes with the greatest effect on this flux resided outside the acetolactate synthase branch itself. Experiments confirmed the predictions of the model, i.e. knocking out lactate dehydrogenase and overexpressing NADH oxidase increased the flux through the acetolactate synthase branch from 0 to 75% of measured product formation rates.
Metabolic engineering of lactic acid bacteria, the combined approach: kinetic modelling, metabolic control and experimental analysis, Marcel H.N. Hoefnagel, Marjo J.C. Starrenburg, Dirk E. Martens, Jeroen Hugenholtz, Michiel Kleerebezem, Iris I. Van Swam, Roger Bongers, Hans V. Westerhoff, and Jacky L. Snoep, 2002, Microbiology, 148, 1003-1013. PubMed ID: 11932446

Component PYR
  values: PYR = 1 millimolar
  d(PYR)/dtime = V_GLYC - (V_LDH + V_PDH + V_ALS)
Component ACP
  values: ACP = 0.03145 millimolar
  d(ACP)/dtime = V_PTA - V_ACK
Component ACAL
  values: ACAL = 0.11 millimolar
  d(ACAL)/dtime = V_ACALDH - V_ADH
Component ACLAC
  values: ACLAC = 1e-05 millimolar
  d(ACLAC)/dtime = 0.5 * V_ALS - (V_ALDC + V_NEALC)
Component ACET
  values: ACET = 1e-05 millimolar
  d(ACET)/dtime = V_ALDC + V_NEALC - (V_ACETDH + V_ACETEFF)
Component ATP
  values: ATP = 0.1 millimolar
  d(ATP)/dtime = V_GLYC + V_ACK - V_ATPase
Component ADP
  values: A_tot = 5 millimolar
  ADP = A_tot - ATP
Component NADH
  values: NADH = 3.67 millimolar
  d(NADH)/dtime = V_GLYC + V_PDH - (V_LDH + V_ACALDH + V_ADH + V_ACETDH + V_NOX)
Component NAD
  values: NAD_tot = 10 millimolar
  NAD = NAD_tot - NADH
Component ACCOA
  values: ACCOA = 0.11 millimolar
  d(ACCOA)/dtime = V_PDH - (V_ACALDH + V_PTA)
Component COA
  values: C_tot = 1 millimolar
  COA = C_tot - ACCOA
Component AC
  values: AC = 0.01 millimolar
Component BUT
  values: BUT = 0.01 millimolar
Component ETOH
  values: ETOH = 0.1 millimolar
Component GLC
  values: GLC = 15 millimolar
Component LAC
  values: LAC = 0.1 millimolar
Component O
  values: O = 0.2 millimolar
Component P
  values: P = 10 millimolar
Component V_GLYC
  values: Km_GLC = 0.1 millimolar, Km_NAD = 0.1412 millimolar, Km_ADP = 0.04699 millimolar, Km_PYR = 2.5 millimolar, Km_NADH = 0.08999 millimolar, Km_ATP = 0.01867 millimolar, V_GLYC_max = 2397 flux
  V_GLYC = {V_GLYC_temp if V_GLYC_temp >= 0; otherwise V_GLYC_temp}
  V_GLYC_temp = V_GLYC_max * GLC / Km_GLC * NAD / Km_NAD * ADP / Km_ADP / ((1 + GLC / Km_GLC + PYR / Km_PYR) * (1 + NAD / Km_NAD + NADH / Km_NADH) * (1 + ADP / Km_ADP + ATP / Km_ATP))
Component V_LDH
  values: Keq = 21120.7, Km_LAC = 100 millimolar, Km_NAD = 2.4 millimolar, Km_PYR = 1.5 millimolar, Km_NADH = 0.08 millimolar, V_LDH_max = 5118 flux
  V_LDH = {V_LDH_temp if V_LDH_temp >= 0; otherwise V_LDH_temp}
  V_LDH_temp = V_LDH_max / (Km_PYR * Km_NADH) * (PYR * NADH - LAC * NAD / Keq) / ((1 + PYR / Km_PYR + LAC / Km_LAC) * (1 + NADH / Km_NADH + NAD / Km_NAD))
Component V_PDH
  values: Ki = 46.4159, Km_NAD = 0.4 millimolar, Km_COA = 0.014 millimolar, Km_PYR = 1 millimolar, Km_NADH = 0.1 millimolar, Km_ACCOA = 0.008 millimolar, V_PDH_max = 259 flux
  V_PDH = {V_PDH_temp if V_PDH_temp >= 0; otherwise V_PDH_temp}
  V_PDH_temp = V_PDH_max / (1 + Ki * NADH / NAD) * PYR / Km_PYR * NAD / Km_NAD * COA / Km_COA / ((1 + PYR / Km_PYR) * (1 + NAD / Km_NAD + NADH / Km_NADH) * (1 + COA / Km_COA + ACCOA / Km_ACCOA))
Component V_PTA
  values: Keq = 0.0065, Km_P = 2.6 millimolar, Ki_P = 2.6 millimolar, Ki_COA = 0.029 millimolar, Km_ACP = 0.7 millimolar, Ki_ACP = 0.2 millimolar, Ki_ACCOA = 0.2 millimolar, V_PTA_max = 42 flux
  V_PTA = {V_PTA_temp if V_PTA_temp >= 0; otherwise V_PTA_temp}
  V_PTA_temp = V_PTA_max / (Ki_ACCOA * Km_P) * (ACCOA * P - ACP * COA / Keq) / (1 + ACCOA / Ki_ACCOA + P / Ki_P + ACP / Ki_ACP + COA / Ki_COA + ACCOA * P / (Ki_ACCOA * Km_P) + ACP * COA / (Km_ACP * Ki_COA))
Component V_ACK
  values: Keq = 174.217, Km_AC = 7 millimolar, Km_ATP = 0.07 millimolar, Km_ADP = 0.5 millimolar, Km_ACP = 0.16 millimolar, V_ACK_max = 2700 flux
  V_ACK = {V_ACK_temp if V_ACK_temp >= 0; otherwise V_ACK_temp}
  V_ACK_temp = V_ACK_max / (Km_ADP * Km_ACP) * (ACP * ADP - AC * ATP / Keq) / ((1 + ACP / Km_ACP + AC / Km_AC) * (1 + ADP / Km_ADP + ATP / Km_ATP))
Component V_ACALDH
  values: Keq = 1 millimolar, Km_NAD = 0.08 millimolar, Km_NADH = 0.025 millimolar, Km_COA = 0.008 millimolar, Km_ACCOA = 0.007 millimolar, Km_ACAL = 10 millimolar, V_ACALDH_max = 97 flux
  V_ACALDH = {V_ACALDH_temp if V_ACALDH_temp >= 0; otherwise V_ACALDH_temp}
  V_ACALDH_temp = V_ACALDH_max / (Km_ACCOA * Km_NADH) * (ACCOA * NADH - NAD * COA * ACAL / Keq) / ((1 + NAD / Km_NAD + NADH / Km_NADH) * (1 + ACCOA / Km_ACCOA + COA / Km_COA) * (1 + ACAL / Km_ACAL))
Component V_ADH
  values: Keq = 12354.9, Km_NAD = 0.08 millimolar, Km_NADH = 0.05 millimolar, Km_ETOH = 1 millimolar, Km_ACAL = 0.03 millimolar, V_ADH_max = 162 flux
  V_ADH = {V_ADH_temp if V_ADH_temp >= 0; otherwise V_ADH_temp}
  V_ADH_temp = V_ADH_max / (Km_ACAL * Km_NADH) * (ACAL * NADH - ETOH * NAD / Keq) / ((1 + NAD / Km_NAD + NADH / Km_NADH) * (1 + ACAL / Km_ACAL + ETOH / Km_ETOH))
Component V_ALS
  values: N = 2.4, Keq = 9e+12, Km_ACLAC = 100 millimolar, Km_PYR = 50 millimolar, V_ALS_max = 600 flux
  V_ALS = {V_ALS_temp if V_ALS_temp >= 0; otherwise V_ALS_temp}
  V_ALS_temp = V_ALS_max * PYR / Km_PYR * (1 - ACLAC / (PYR * Keq)) * (PYR / Km_PYR + ACLAC / Km_ACLAC)^(N - 1) / (1 + (PYR / Km_PYR + ACLAC / Km_ACLAC)^N)
Component V_ALDC
  values: Km_ACLAC = 10 millimolar, Km_ACET = 100 millimolar, V_ALDC_max = 106 flux
  V_ALDC = {V_ALDC_temp if V_ALDC_temp >= 0; otherwise V_ALDC_temp}
  V_ALDC_temp = V_ALDC_max * ACLAC / Km_ACLAC / (1 + ACLAC / Km_ACLAC + ACET / Km_ACET)
Component V_ACETEFF
  values: Km_ACET = 5 millimolar, V_ACETEFF_max = 200 flux
  V_ACETEFF = {V_ACETEFF_temp if V_ACETEFF_temp >= 0; otherwise V_ACETEFF_temp}
  V_ACETEFF_temp = V_ACETEFF_max * ACET / Km_ACET / (1 + ACET / Km_ACET)
Component V_ACETDH
  values: Keq = 1400, Km_NAD = 0.16 millimolar, Km_NADH = 0.02 millimolar, Km_BUT = 2.6 millimolar, Km_ACET = 0.06 millimolar, V_ACETDH_max = 105 flux
  V_ACETDH = {V_ACETDH_temp if V_ACETDH_temp >= 0; otherwise V_ACETDH_temp}
  V_ACETDH_temp = V_ACETDH_max / (Km_ACET * Km_NADH) * (ACET * NADH - BUT * NAD / Keq) / ((1 + ACET / Km_ACET + BUT / Km_BUT) * (1 + NADH / Km_NADH + NAD / Km_NAD))
Component V_ATPase
  values: N = 2.58, Km_ATP = 6.196, V_ATPase_max = 900 flux
  V_ATPase = {V_ATPase_temp if V_ATPase_temp >= 0; otherwise V_ATPase_temp}
  V_ATPase_temp = V_ATPase_max * (ATP / ADP)^N / (Km_ATP^N + (ATP / ADP)^N)
Component V_NOX
  values: Km_NAD = 1 millimolar, Km_NADH = 0.041 millimolar, Km_O = 0.2 millimolar, V_NOX_max = 118 flux
  V_NOX = {V_NOX_temp if V_NOX_temp >= 0; otherwise V_NOX_temp}
  V_NOX_temp = V_NOX_max * NADH * O / (Km_NADH * Km_O) / ((1 + NADH / Km_NADH + NAD / Km_NAD) * (1 + O / Km_O))
Component V_NEALC
  values: k = 0.0003 first order rate constant
  V_NEALC = k * ACLAC